Zygotic genome activation (ZGA)

Organism: Homo sapiens
Source: Reactome R-HSA-9819196; GO: maternal-to-zygotic transition of gene expression (GO:0160021)

Part of: Maternal to zygotic transition (MZT)

After fertilization the maternal and paternal pronuclei undergo major changes in epigenetic modifications, including demethylation of DNA and changes in methylation and acetylation of histones. At this 1-cell stage in mouse zygotes and possibly in human zygotes (Asami et al. 2022), a minor wave of expression from both the female and male genomes occurs, the minor zygotic genome activation (ZGA, also known as embryonic genome activation, EGA) (reviewed in Eckersley-Maslin et al. 2018, Schulz and Harrison 2019, Wu and Vastenhouw 2020, Aoki 2022).
Among the first loci to be transcribed is the DUX4 array of double-homeobox transcription factors. (DUX4 appears to be homologous in structure and function with Dux of mice.) DUX4 binds the promoters of ZGA-expressed genes such as ZSCAN4, DUXA, DUXB, LEUTX, and KDM4E and interacts with the Mediator complex to activate transcription (Vuoristo et al. 2022, reviewed in Kobayashi and Tachibana 2021).
DUX4 also binds long terminal repeats (LTRs) of thousands of endogenous retroelements, notably the HERVL family of retroelements, and activates bidirectional transcription that can initiate expression of adjacent genes (reviewed in Fu et al. 2019, Low et al. 2021). Interestingly, this transcription of endogenous retroviruses evidently results in production of retrovirus-like particles in the plasma and tissues of human embryos (Mondal and Hofschneider 1982).
DUX4 binds HSATII pericentric satellite repeats (Young et al. 2013, Hendrickson et al. 2017) and initiates bidirectional transcription (Hendrickson et al. 2017, Shadle et al. 2019). The transcripts appear to be required for subsequent formation of chromocenters, large multichromosome conglomerations of heterochromatin (Probst et al. 2010).
The minor ZGA is followed by the major ZGA at the 2-cell stage in mice and the 8-cell stage in humans. During the major ZGA, chromatin reverts to a more usual configuration, with broad regions of histone H3 trimethyllysine-4 across genes converted to narrow peaks near transcription start sites (reviewed in Eckersley-Maslin et al. 2018, Schulz and Harrison 2019, Wu and Vastenhouw 2020, Aoki 2022). Histones H3.1 and H3.2 are also added at this time (Ishiuchi et al. 2021).
PMID: 33169018, 28459457, 29686419, 35034936, 31630170, 30573849, 34256217, 7129678, 32591075, 34936886, 20951352, 35402882, 30759824, 34691189, 24278031

Steps, following the curated links (steps without a link are placed after those that make their inputs):

Step 1. DPPA2, DPPA4 and TP53 bind the DUX4 gene cluster
Activated TP53 (phosphoSer15-TP53) binds a LTR10C repeat about 18 kb from the DUX4 locus between DUX4 and the telomere of chromosome 4q (Grow et al. 2021). DPPA2 and DPPA4 also bind the promoter of the DUX4 gene (inferred from mouse homologs). DUX4 is an intronless and presumably retroposed gene located in a 3.3 kb macrosatellite that is present as 11-150 repeats in the D4Z4 region of chromosome 4 (Hewitt et al. 1994).
DPPA2 + DUX4 gene + DPPA4 + p-S15-TP53 Tetramer -> DPPA2:DPPA4:p-S15-TP53:DUX4 gene
Takes place in: nucleoplasm
Where:
  p-S15-TP53 Tetramer = complex of 4 p-S15-TP53
  p-S15-TP53: with O-phospho-L-serine at 15
  DPPA2:DPPA4:p-S15-TP53:DUX4 gene = complex of DPPA2, DUX4 gene, DPPA4, p-S15-TP53 Tetramer
PMID: 7987304, 34267371
Next: step 2

Step 2. Expression of DUX4 in the zygote
DUX4 is expressed in human zygotes (Vuoristo et al. 2022) and cleavage stage embryos (Hendrickson et al. 2017). DUX4 mRNA appears in the zygote then decreases in 2-cell and 4-cell embryos: DUX4 protein increases during the 2-cell to 4-cell stages and decreases by the 8-cell stage (Vuoristo et al. 2022). DUX4 protein becomes nuclearly localized in 2-cell embryos and remains in the nucleus in 4-cell embryos. Nuclear localization of DUX4 precedes and coincides with the initial, minor phase of zygotic genome activation (ZGA) and DUX4 activates many ZGA genes such as ZSCAN4, DUXA, and LEUTX (Vuoristo et al. 2022). Promoters and enhancer-like regions activated by DUX4 are enriched for MaLR-ERVL endogenous retrovirus sequences (Vuoristo et al. 2022). By inference from mouse homologs, DPPA2 and DPPA4 directly activate DUX4 expression in the zygote. Activated TP53 (p53) also binds near the DUX4 gene and activates expression (Grow et al. 2021).
DUX4 gene -> DUX4
Takes place in: nucleoplasm
Activators (+): DPPA2:DPPA4:p-S15-TP53:DUX4 gene
PMID: 28459457, 34267371, 35402882
Next: step 13, step 15, step 11, step 14, step 5, step 9, step 3, step 7

Step 3. DUX4 binds the KDM4E gene
DUX4 binds upstream of the KDM4E gene transcription start site and within the 3' untranslated region of the KDM4E gene (Hendrickson et al. 2017).
KDM4E gene + DUX4 -> DUX4:KDM4E gene
Takes place in: nucleoplasm
Where:
  DUX4:KDM4E gene = complex of KDM4E gene, DUX4
PMID: 28459457
Next: step 4

Step 4. Expression of KDM4E in the embryo
The KDM4E gene is transcribed to yield mRNA which is translated to yield protein. KDM4E, a histone demethylase, is expressed in cleavage stage embryos and expression decreases at the morula stage (Hendrickson et al. 2017). DUX4 directly activates expression of KDM4E (Hendrickson et al. 2017, Vuoristo et al. 2022).
KDM4E gene -> KDM4E
Takes place in: nucleoplasm
Activators (+): DUX4:KDM4E gene (active unit: DUX4)
PMID: 28459457, 35402882

Step 5. DUX4, TPRXL, TPRX1, and TPRX2 bind the DUXB gene
DUX4 (Hendrickson et al. 2017) and TRPXL, TRPX1, and TRPX2 (Zou et al. 2022) bind the DUXB gene.
TPRX1 + TPRX2 + TPRXL + DUX4 + DUXB gene -> DUX4:TPRXL:TPRX1:TPRX2:DUXB gene
Takes place in: nucleoplasm
Where:
  DUX4:TPRXL:TPRX1:TPRX2:DUXB gene = complex of TPRX1, TPRX2, TPRXL, DUX4, DUXB gene
PMID: 28459457, 36074823
Next: step 6

Step 6. Expression of DUXB in the embryo
The DUXB gene is transcribed to yield mRNA which is translated to yield protein. DUXB is both maternally expressed and activated in the embryo at the 4-cell stage and later (Tohonen et al. 2015). DUX4 (Hendrickson et al. 2017) and TPRX1 and TPRX2 (Zou et al. 2022) directly activate expression of DUXB in the embryo. DUXB is a double homeobox transcription factor.
DUXB gene -> DUXB
Takes place in: nucleoplasm
Activators (+): DUX4:TPRXL:TPRX1:TPRX2:DUXB gene (active unit: DUX4)
PMID: 28459457, 26360614, 36074823

Step 7. DUX4, TPRXL, TPRX1, and TPRX2 bind the DUXA gene
DUX4 binds the DUXA gene (Hendrickson et al. 2017) near the transcription start site (De Iaco et al. 2017). TPRXL, TPRX1, and TPRX2 also positively regulate the DUXA gene (Zou et al. 2022).
DUXA gene + DUX4 -> DUX4:DUXA gene
Takes place in: nucleoplasm
Where:
  DUX4:DUXA gene = complex of DUXA gene, DUX4
PMID: 28459457, 28459456, 36074823
Next: step 8

Step 8. Expression of DUXA in the embryo
The DUXA gene is transcribed to yield mRNA (Tohonen et al. 2015) which is translated to yield protein. DUXA is expressed in 4-cell embryos during the initial phase of zygotic genome activation (Tohonen et al. 2015, Hendrickson et al. 2017) but not later in the morula (Hendrickson et al. 2017). DUX4 (De Iaco et al. 2017, Hendrickson et al. 2017, Vuoristo et al. 2022) directly activates expression of DUXA, a double homeobox transcription factor. Triple knockdown of TPRXL, TPRX1, and TPRX2 reduced expression of DUXA; however, ectopic expression of TPRX1, TPRX2, and TPRXL did not activate expression (Zou et al. 2022)
DUXA gene -> DUXA
Takes place in: nucleoplasm
Activators (+): TPRX2 | TPRXL | TPRX1 | DUX4:DUXA gene (active unit: DUX4)
PMID: 28459457, 35402882, 26360614, 28459456, 36074823

Step 9. DUX4 binds the LEUTX gene
DUX4 binds the LEUTX gene and activates transcription (Hendrickson et al. 2017, Vuoristo 2022).
DUX4 + LEUTX gene -> DUX4:LEUTX gene
Takes place in: nucleoplasm
Where:
  DUX4:LEUTX gene = complex of DUX4, LEUTX gene
PMID: 28459457, 35402882
Next: step 10

Step 10. Expression of LEUTX in the embryo
The LEUTX gene is transcribed to yield mRNA which is translated to yield protein. LEUTX mRNA is present in 4-cell stage embryos (Tohonen et al. 2015, Hendrickson et al. 2017) and decreases in the morula (Hendrickson et al. 2017). DUX4 directly activates expression of LEUTX, a paired-like homeobox transcription factor (Hendrickson et al. 2017, Vuoristo et al. 2022).
LEUTX gene -> LEUTX
Takes place in: nucleoplasm
Activators (+): DUX4:LEUTX gene (active unit: DUX4)
PMID: 28459457, 35402882, 26360614

Step 11. DUX4, TPRXL, TPRX1, TPRX2, EP300, and CREBBP bind the ZSCAN4 gene
DUX4 binds four sites in the upstream promoter and enhancer region of ZSCAN4 (Geng et al. 2012, De Iaco et al. 2017) and a site in the second exon of the ZSCAN4 gene (Choi et al. 2016) and recruits EP300 (p300) and CREBBP (CBP) (Choi et al. 2016, Vuoristo et al. 2022). DUX4 activates bidirectional transcription of an ERVL-MaLR retrotransposon element 20 kb upstream of the ZSCAN4 transcription start site that upregulates expression of ZSCAN4 (Vuoristo et al. 2022). TPRXL, TPRX1, and TPRX2 are translated at the time of zygotic genome activation and TPRX1 and TPRX2 bind and activate the ZSCAN4 gene (Zou et al. 2022). In mouse, Obox genes appear to be orthologous to human TPRX2 (Maeso et al. 2016) and bind and activate mouse Zscan4 genes (Ji et al. 2023).
TPRX1 + TPRX2 + ZSCAN4 gene + TPRXL + DUX4 + CREBBP + EP300 -> DUX4:TPRXL:TPRX1:TPRX2:EP300:CREBBP:ZSCAN4 gene
Takes place in: nucleoplasm
Where:
  DUX4:TPRXL:TPRX1:TPRX2:EP300:CREBBP:ZSCAN4 gene = complex of TPRX1, TPRX2, ZSCAN4 gene, TPRXL, DUX4, CREBBP, EP300
PMID: 26951377, 27296695, 37459895, 35402882, 22209328, 28459456, 36074823
Next: step 12

Step 12. Expression of ZSCAN4 in the embryo
The ZSCAN4 gene, the single human homolog of the Zscan4 gene family in mouse, is transcribed to yield mRNA (Petropoulos et al. 2016) which is translated to yield protein. ZSCAN4 is expressed initially in 2-cell embryos (Yan et al. 2013), increases in 4-cell embryos (Yan et al. 2013), and continues in blastocysts (Petropoulos et al. 2016). DUX4 (Hendrickson et al. 2017) and TPRXL, TPRX1, and TPRX2 (Zou et al. 2022) directly activate ZSCAN4 during minor (initial) zygotic genome activation. ZSCAN4 binds nucleosomes of microsatellites and protects against DNA damage (inferred from the mouse homolog in Srinivasan et al. 2020).
ZSCAN4 gene -> ZSCAN4
Takes place in: nucleoplasm
Activators (+): DUX4:TPRXL:TPRX1:TPRX2:EP300:CREBBP:ZSCAN4 gene
PMID: 32219172, 28459457, 36074823, 23934149, 27062923

Step 13. DUX4 binds MaLR
DUX4 binds and activates transcription of mammalian apparent LTR retroelements (MaLRs) (Young et al. 2013, Vuoristo et al. 2022). The MaLRs activated by DUX4 can act as novel promoters of protein coding genes.and as bidirectionally transcribed enhancers.
DUX4 + MaLR -> DUX4:MaLR
Takes place in: nucleoplasm
Where:
  DUX4:MaLR = complex of DUX4, MaLR
PMID: 24278031

Step 14. DUX4 binds HSATII pericentric repeat
DUX4 binds HSATII pericentric repeats (Young et al. 2013, Hendrickson et al. 2017). Binding of DUX4 causes transcription of pericentric satellites (Young et al. 2013, Hendrickson et al. 2017) which is bidirectional (Shadle et al. 2019). In mouse, transcription of pericentric satellites is required for formation of chromocenters (conglomerations of heterochromatin containing centromeres of multiple chromosomes) and subsequent development (Probst et al. 2010).
DUX4 + HSATII pericentric repeat -> DUX4:HSATII pericentric repeat
Takes place in: nucleoplasm
Where:
  DUX4:HSATII pericentric repeat = complex of DUX4, HSATII pericentric repeat
PMID: 28459457, 20951352, 31630170, 24278031

Step 15. DUX4 binds HERVL LTR
DUX4 binds thousands of LTRs of human endogenous retrovirus-like (HERV-like) retrotransposons, notably the leucine-tRNA primed HERVL family, and MLT2A solo LTRs (Young et al. 2013, De Iaco et al. 2017, Hendrickson et al. 2017, Vuoristo et al. 2022). DUX4 activates bidirectional transcription of the retroelements (Vuoristo et al. 2022), which peaks in cleavage stage embryos (Hendrickson et al. 2017). Many of the LTR elements serve as alternative promoters for genes activated during zygotic genome activation (Young et al. 2013).
HERVL LTR + DUX4 -> DUX4:HERVL LTR
Takes place in: nucleoplasm
Where:
  DUX4:HERVL LTR = complex of HERVL LTR, DUX4
PMID: 28459457, 35402882, 28459456, 24278031

Step 16. Expression of TUT4 in the embryo
During zygotic genome activation, expression of Terminal uridylyltransferase 4 (TUT4) is activated by YAP1:TEAD4, possibly by YAP1:TEAD4 directly binding the promoter of TUT4 (inferred from mouse homologs). In mice, Yap1 is present in oocytes and maintained through zygotic genome activation. Tead4 is not present in oocytes and is activated during zygotic genome activation (Sha et al. 2020).
TUT4 gene [nucleoplasm] -> TUT4 [cytosol]
Activators (+): TEAD4:YAP1 [nucleoplasm]
Where:
  TEAD4:YAP1 = complex of YAP1, TEAD4
PMID: 31777931
Leads on, in another pathway, to: TUT4,TUT7 oligouridylate mRNA (in Z-decay: degradation of maternal mRNAs by zygotically expressed factors)

Step 17. Expression of TUT7 in the embryo
During zygotic genome activation, expression of Terminal uridylyltransferase 7 (TUT7) is activated by YAP1:TEAD4, possibly by YAP1:TEAD4 directly binding the promoter of TUT7 (inferred from mouse homologs). In mice, Yap1 is present in oocytes and maintained through zygotic genome activation. Tead4 is not present in oocytes and is activated during zygotic genome activation (Sha et al. 2020).
TUT7 gene [nucleoplasm] -> TUT7 [cytosol]
Activators (+): TEAD4:YAP1 [nucleoplasm]
PMID: 31777931
Leads on, in another pathway, to: TUT4,TUT7 oligouridylate mRNA (in Z-decay: degradation of maternal mRNAs by zygotically expressed factors)

Genes (18): CREBBP, DPPA2, DPPA4, DUX4, DUXA, DUXB, EP300, KDM4E, LEUTX, TEAD4, TP53, TPRX1, TPRX2, TPRXL, TUT4, TUT7, YAP1, ZSCAN4